Tunicamycin
Bos taurus, Comparative Toxicogenomics Database, MeSH D014415

Tunicamycin results in increased expression of protein:
- DDIT3, HSP90B1, HSPA5 (PMID 20071421)
